essential 303 forte
Rattus norvegicus, Comparative Toxicogenomics Database, MeSH C011246

Effects on cell and tissue processes:
- essential 303 forte results in decreased membrane lipid catabolic process, in Liver (PMID 3789688)
